Left side:
- a long-chain (2E)-enoyl-CoA [long-chain 2,3-trans-enoyl CoA(4−)]: CHEBI:83727; formula C24H33N7O17P3SR, charge -4; SMILES */C=C/C(=O)SCCNC(=O)CCNC(=O)[C@H](O)C(C)(C)COP(=O)([O-])OP(=O)([O-])OC[C@H]1O[C@@H](n2cnc3c(N)ncnc32)[C@H](O)[C@@H]1OP(=O)([O-])[O-]
- NADPH [NADPH(4−)]: CHEBI:57783; formula C21H26N7O17P3, charge -4; SMILES NC(=O)C1=CN([C@@H]2O[C@H](COP(=O)([O-])OP(=O)([O-])OC[C@H]3O[C@@H](n4cnc5c(N)ncnc54)[C@H](OP(=O)([O-])[O-])[C@@H]3O)[C@@H](O)[C@H]2O)C=CC1
- H(+) [hydron]: CHEBI:15378; formula H, charge 1; SMILES [H+]
Right side:
- a long-chain 2,3-saturated fatty acyl-CoA [long-chain 3-substituted propanoyl-CoA(4−)]: CHEBI:83721; formula C24H35N7O17P3SR, charge -4; SMILES *CCC(=O)SCCNC(=O)CCNC(=O)[C@H](O)C(C)(C)COP(=O)([O-])OP(=O)([O-])OC[C@H]1O[C@@H](n2cnc3c(N)ncnc32)[C@H](O)[C@@H]1OP(=O)([O-])[O-]
- NADP(+) [NADP(3−)]: CHEBI:58349; formula C21H25N7O17P3, charge -3; SMILES NC(=O)c1ccc[n+]([C@@H]2O[C@H](COP(=O)([O-])OP(=O)([O-])OC[C@H]3O[C@@H](n4cnc5c(N)ncnc54)[C@H](OP(=O)([O-])[O-])[C@@H]3O)[C@@H](O)[C@H]2O)c1
Status: approved, chemically balanced.

Literature: PMID:12482854

These participants make up RHEA:87663: a long-chain (2E)-enoyl-CoA + NADPH + H(+) = a long-chain 2,3-saturated fatty acyl-CoA + NADP(+)
Specific form of: a (2E)-enoyl-CoA + NADPH + H(+) = a 2,3-saturated acyl-CoA + NADP(+) (RHEA:33763)
General form of 15 reaction(s):
- octadecanoyl-CoA + NADP(+) = (2E)-octadecenoyl-CoA + NADPH + H(+) (RHEA:35351)
- (2E)-13-methyltetradecenoyl-CoA + NADPH + H(+) = isopentadecanoyl-CoA + NADP(+) (RHEA:35363)
- (2E)-15-methylhexadecenoyl-CoA + NADPH + H(+) = isoheptadecanoyl-coA + NADP(+) (RHEA:35367)
- (2E)-hexadecenoyl-CoA + NADPH + H(+) = hexadecanoyl-CoA + NADP(+) (RHEA:36143)
- (2E)-eicosenoyl-CoA + NADPH + H(+) = eicosanoyl-CoA + NADP(+) (RHEA:39179)
- (2E)-docosenoyl-CoA + NADPH + H(+) = docosanoyl-CoA + NADP(+) (RHEA:39191)
- (2E,11Z)-eicosadienoyl-CoA + NADPH + H(+) = (11Z)-eicosenoyl-CoA + NADP(+) (RHEA:39251)
- (2E,13Z)-docosadienoyl-CoA + NADPH + H(+) = (13Z)-docosenoyl-CoA + NADP(+) (RHEA:39263)
- (2E,11Z,14Z)-eicosatrienoyl-CoA + NADPH + H(+) = (11Z,14Z)-eicosadienoyl-CoA + NADP(+) (RHEA:39307)
- (2E,8Z,11Z,14Z)-eicosatetraenoyl-CoA + NADPH + H(+) = (8Z,11Z,14Z)-eicosatrienoyl-CoA + NADP(+) (RHEA:39319)
- (2E,7Z,10Z,13Z,16Z)-docosapentaenoyl-CoA + NADPH + H(+) = (7Z,10Z,13Z,16Z)-docosatetraenoyl-CoA + NADP(+) (RHEA:39331)
- (2E,11Z,14Z,17Z)-eicosatetraenoyl-CoA + NADPH + H(+) = (11Z,14Z,17Z)-eicosatrienoyl-CoA + NADP(+) (RHEA:39443)
- (2E,8Z,11Z,14Z,17Z)-eicosapentaenoyl-CoA + NADPH + H(+) = (8Z,11Z,14Z,17Z)-eicosatetraenoyl-CoA + NADP(+) (RHEA:39455)
- (2E,7Z,10Z,13Z,16Z,19Z)-docosahexaenoyl-CoA + NADPH + H(+) = (7Z,10Z,13Z,16Z,19Z)-docosapentaenoyl-CoA + NADP(+) (RHEA:39467)
- (2E)-tetradecenoyl-CoA + NADPH + H(+) = tetradecanoyl-CoA + NADP(+) (RHEA:44968)
